TSHZ1 (Homo sapiens): relations recorded in Comparative Toxicogenomics Database
Pathway Commons computed the links between genes from records about chemicals. Many just mean that two genes share a chemical or a treatment in the cited papers.

TSHZ1 has its expression controlled by NOG [PMID 27188386].
TSHZ1 is affected by (-)-demecolcine [PMID 23649840]; 17beta-hydroxy-17-methylestra-4,9,11-trien-3-one [PMID 17010196]; 5-fluorouracil [PMID 16584549]; Arsenic [PMID 25304211]; CGP 52608 [PMID 28238834]; Copper [PMID 20971185]; FR900359 [PMID 37730182]; N(alpha)-methyl-L-tryptophan [PMID 31054353]; Vincristine [PMID 23649840]; Zinc deficiency [PMID 18593933]; aflatoxin B1 [PMID 27153756]; all-trans-retinoic acid [PMID 17035100, 18230668, 20488242, 21934132]; aristolochic acid A [PMID 33212167]; atrazine [PMID 22378314, 22982499]; benzo[a]pyrene [PMID 26238291]; benzo[a]pyrene diol epoxide I [PMID 20382639]; bisphenol A [PMID 31601247]; butanal [PMID 26079696]; carbamazepine [PMID 25979313]; cisplatin [PMID 27392435]; cobalt dichloride [PMID 17553155]; copper(II) sulfate [PMID 19549813]; cyclosporin A [PMID 20106945, 25562108]; dicrotophos [PMID 28302478]; disodium selenite [PMID 18175754].
TSHZ1 is affected by dorsomorphin [PMID 27188386]; doxorubicin [PMID 29803840]; formaldehyde [PMID 20655997, 23649840]; fulvestrant [PMID 31601247]; hydroquinone [PMID 31256213]; methylmercury chloride [PMID 28001369]; phenylmercury acetate [PMID 26272509, 27188386]; propanal [PMID 26079696]; quercetin [PMID 21632981]; testosterone [PMID 33359661]; testosterone enanthate [PMID 17440010]; trichostatin A [PMID 24935251]; urethane [PMID 28818685]; valproic acid [PMID 22045034, 23179753, 24383497, 24935251, 25979313, 26272509 and 3 more].
TSHZ1 is in a complex with RORA.